Olfr262 (MGI:MGI:3030096)
Organism: Mus musculus
Type: Gene Ontology causal activity model

Annotated activities:
- Or5an1c acts causally upstream of or within G protein-coupled receptor signaling pathway [sequence alignment: PMID 14611657]
- Or5an1c acts causally upstream of or within sensory perception of smell [sequence alignment: PMID 14611657]
- Or5an1c has olfactory receptor activity [sequence alignment: PMID 14611657]
Other statements:
- Or5an1c (located in membrane) [sequence alignment: PMID 14611657]